Pathway figure: Overview of an acute myeloid leukemia cell’s metabolism
Paper: Targeting Metabolic Reprogramming in Acute Myeloid Leukemia. Isabel Castro, et al. Cells. 2019 Sep;8(9):967. PMC6770240, F1
Text mining of the figure suggests these Homo sapiens genes: IDH1, GLS, IDH2

Caption: Overview of an acute myeloid leukemia cell’s metabolism. Metabolic reprogramming provides ATP and intermediates for the synthesis of nucleotides, amino acids, lipids and redox elements (NADPH) needed to sustain high proliferation rates. Further details are found in the main body of text. PPP—pentose phosphate pathway; IDH1,2/3—Isocitrate dehydrogenase 1,2/3; GLS—glutaminase; GLUD—glutamate dehydrogenase; GLUTs—glucose transporters; MCTs—monocarboxylate transporters; OXPHOS—Oxidative Phosphorylation.
